Reaction: N-acetylneuraminate (MNXM1106046) + GD1b (MNXM727122) = GT1b (MNXM732821) + H2O (WATER)
Not balanced or not checked.
Compounds:
- N-acetylneuraminate (MNXM1106046; chebi:35418), C11H18NO9, charge -1, SMILES CC(=O)N[C@H]1[C@H]([C@H](O)[C@H](O)CO)OC(O)(C(=O)[O-])C[C@@H]1O
- GD1b (MNXM727122; sabiorkM:8418), C67H113N4O39*, charge 0, SMILES [*]C(=O)NC(COC1OC(CO)C(OC2OC(CO)C(OC3OC(CO)C(O)C(OC4OC(CO)C(O)C(O)C4O)C3NC(C)=O)C(OC3(C(=O)O)CC(O)C(NC(C)=O)C(C(O)C(CO)OC4(C(=O)O)CC(O)C(NC(C)=O)C(C(O)C(O)CO)O4)O3)C2O)C(O)C1O)C(O)C=CCCCCCCCCCCCCC
- GT1b (MNXM732821; sabiorkM:8417), C78H130N5O47*, charge 0, SMILES [*]C(=O)NC(COC1OC(CO)C(OC2OC(CO)C(OC3OC(CO)C(O)C(OC4OC(CO)C(O)C(OC5(C(=O)O)CC(O)C(NC(C)=O)C(C(O)C(O)CO)O5)C4O)C3NC(C)=O)C(OC3(C(=O)O)CC(O)C(NC(C)=O)C(C(O)C(CO)OC4(C(=O)O)CC(O)C(NC(C)=O)C(C(O)C(O)CO)O4)O3)C2O)C(O)C1O)C(O)C=CCCCCCCCCCCCCC
- H2O (WATER; mnx:WATER), H2O, charge 0, SMILES [H]O[H]

The same reaction in each source database:
- SABIO-RK: H2O + GT1b = N-Acetylneuraminate + GD1b

Names: exo-alpha-sialidase
EC numbers: 3.2.1.18 (exo-alpha-sialidase)
Source identifiers: SABIO-RK 4738
MetaNetX MNXR149138
